The Effect of NOD2 on the Microbiota in Crohn’s Disease
The Effect of NOD2 on the Microbiota in Crohn’s Disease. Mackenzie L. Lauro, et al. Curr Opin Biotechnol. ;40:97-102. PMC5820027, Figure 1

A. NOD2 activates the NF-κB pathway upon induction with MDP, resulting in the expression of α-defensins. NOD2 interacts with ATG16L, which leads to the secretion of α-defensins. Commensal bacteria remain distant from Paneth cells. B. CD mutant NOD2 has reduced activation of α-defensin expression. It is unable to recruit ATG16L, decreasing secretion of α-defensins. Harmful bacteria can invade the mucosal layer with decreased protection. C. The structure of NOD2-activating ligand MDP.

Possible Homo sapiens genes, matched automatically to the figure's text: ATG16L1, NFKB1, NOD2
